Regulated operon: ykaA-pit
Species: Bacillus subtilis 168
Database: DBTBS 4.1

Genes
Genes Synonyms Direction Genome position Function COG ID
ykaA
- 1350482..1351099 COG1392P
pit ykaB - 1349468..1350469 COG0306P

Operon evidence: Genome analysis
Reference:

Promoters

Binding factor Regulation Location Absolute position Binding seq.(cis-element) Experimental evidence
Spo0A Negative ND ND ND Molle V, et al. (2003): GS CH

Terminator

Terminator sequence Absolute position Position from stop codon Free energy [kcal/mol] Downstream of
ATTTTAATGTCACACCGCTTCTGTCAAAGGAGCGGTTTTTTTGATGGAAC
              >>>>>>>>     <<<<<<<<
1349440..1349460
8..28
-14.1
pit
